Type: synthetic organic

Targets:
1. α1A-adrenoceptor [ADRA1A] (antagonist, selective; pKi 9.1-9.9; human; PMID 9249248, 7651358, 32608144)
2. α1A-adrenoceptor [Adra1a] (antagonist; pKi 9.3; rat; PMID 11331292)
3. α1B-adrenoceptor [ADRA1B] (antagonist; pKi 6.3-7.7; human; PMID 9249248, 7651358, 32608144)
4. α1D-adrenoceptor [ADRA1D] (antagonist; pKi 5.9-7.4; human; PMID 9249248, 7651358, 32608144)

Ligand: S(+)-niguldipine